# References for The H+- or Na+-translocating Bacterial Flagellar Motor/ExbBD Outer Membrane Transport Energizer (Mot/Exb) Superfamily (TC 1.A.30)

Bulathsinghala, C.M., B. Jana, K.R. Baker, and K. Postle. (2013). ExbB cytoplasmic loop deletions cause immediate, proton motive force-independent growth arrest. J. Bacteriol. 195: 4580-4591.
Castillo, D.J., S. Nakamura, Y.V. Morimoto, Y.S. Che, N. Kami-Ike, S. Kudo, T. Minamino, and K. Namba. (2013). The C-terminal periplasmic domain of MotB is responsible for load-dependent control of the number of stators of the bacterial flagellar motor. Biophysics (Nagoya-shi) 9: 173-181.
Celia, H., I. Botos, X. Ni, T. Fox, N. De Val, R. Lloubes, J. Jiang, and S.K. Buchanan. (2019). Cryo-EM structure of the bacterial Ton motor subcomplex ExbB-ExbD provides information on structure and stoichiometry. Commun Biol 2: 358.
Doron, S., S. Melamed, G. Ofir, A. Leavitt, A. Lopatina, M. Keren, G. Amitai, and R. Sorek. (2018). Systematic discovery of antiphage defense systems in the microbial pangenome. Science 359:.
Fukushima, Y., M. Homma, and S. Kojima. (2023). Interaction of FlhF, SRP-like GTPase with FliF, MS ring component assembling the initial structure of flagella in marine Vibrio. J Biochem. [Epub: Ahead of Print]
Hosking, E.R., C. Vogt, E.P. Bakker, and M.D. Manson. (2006). The Escherichia coli MotAB proton channel unplugged. J. Mol. Biol. 364: 921-937.
Ishida, T., R. Ito, J. Clark, N.J. Matzke, Y. Sowa, and M.A.B. Baker. (2019). Sodium-powered stators of the bacterial flagellar motor can generate torque in the presence of phenamil with mutations near the peptidoglycan-binding region. Mol. Microbiol. [Epub: Ahead of Print]
Islam, M.I., A. Lin, Y.W. Lai, N.J. Matzke, and M.A.B. Baker. (2020). Ancestral Sequence Reconstructions of MotB Are Proton-Motile and Require MotA for Motility. Front Microbiol 11: 625837.
Ito, M., D.B. Hicks, T.M. Henkin, A.A. Guffanti, B.D. Powers, L. Zvi, K. Uematsu, and T.A. Krulwich. (2004). MotPS is the stator-force generator for motility of alkaliphilic Bacillus, and its homologue is a second functional Mot in Bacillus subtilis. Mol. Microbiol. 53: 1035-1049.
Jakobczak, B., D. Keilberg, K. Wuichet, and L. Søgaard-Andersen. (2015). Contact- and Protein Transfer-Dependent Stimulation of Assembly of the Gliding Motility Machinery in Myxococcus xanthus. PLoS Genet 11: e1005341.
Kita-Tsukamoto, K., M. Wada, K. Yao, T. Nishino, and K. Kogure. (2004). Flagellar motors of marine bacteria Halomonas are driven by both protons and sodium ions. Can. J. Microbiol. 50: 369-374.
Kitao, A. and Y. Nishihara. (2017). Structure of the MotA/B Proton Channel. Methods Mol Biol 1593: 133-145.
Klebba, P.E. (2016). ROSET Model of TonB Action in Gram-Negative Bacterial Iron Acquisition. J. Bacteriol. 198: 1013-1021.
Koerdt, A., A. Paulick, M. Mock, K. Jost, and K.M. Thormann. (2009). MotX and MotY are required for flagellar rotation in Shewanella oneidensis MR-1. J. Bacteriol. 191: 5085-5093.
Kojima, S., K. Imada, M. Sakuma, Y. Sudo, C. Kojima, T. Minamino, M. Homma, and K. Namba. (2009). Stator assembly and activation mechanism of the flagellar motor by the periplasmic region of MotB. Mol. Microbiol. 73: 710-718.
Kojima, S., M. Homma, and H. Kandori. (2023). Purification of the Na-Driven PomAB Stator Complex and Its Analysis Using ATR-FTIR Spectroscopy. Methods Mol Biol 2646: 95-107.
Kopp, D.R. and K. Postle. (2020). The Intrinsically Disordered Region of ExbD is Required for Signal Transduction. J. Bacteriol. [Epub: Ahead of Print]
Liew, C.W., R.M. Hynson, L.A. Ganuelas, N. Shah-Mohammadi, A.P. Duff, S. Kojima, M. Homma, and L.K. Lee. (2017). Solution structure analysis of the periplasmic region of bacterial flagellar motor stators by small angle X-ray scattering. Biochem. Biophys. Res. Commun. [Epub: Ahead of Print]
Lin, T.S., S. Zhu, S. Kojima, M. Homma, and C.J. Lo. (2018). FliL association with flagellar stator in the sodium-driven Vibrio motor characterized by the fluorescent microscopy. Sci Rep 8: 11172.
Lo, C.J., Y. Sowa, T. Pilizota, and R.M. Berry. (2013). Mechanism and kinetics of a sodium-driven bacterial flagellar motor. Proc. Natl. Acad. Sci. USA 110: E2544-2551.
Maki-Yonekura, S., R. Matsuoka, Y. Yamashita, H. Shimizu, M. Tanaka, F. Iwabuki, and K. Yonekura. (2018). Hexameric and pentameric complexes of the ExbBD energizer in the Ton system. Elife 7:.
Masilamani, R., M.B. Cian, and Z.D. Dalebroux. (2018). Salmonella Tol-Pal Reduces Outer Membrane Glycerophospholipid Levels for Envelope Homeostasis and Survival during Bacteremia. Infect. Immun. 86:.
Mignot, T. and M. Nöllmann. (2017). New insights into the function of a versatile class of membrane molecular motors from studies of Myxococcus xanthus surface (gliding) motility. Microb Cell 4: 98-100.
Minamino, T. and M. Kinoshita. (2023). Structure, Assembly, and Function of Flagella Responsible for Bacterial Locomotion. EcoSal Plus eesp00112023. [Epub: Ahead of Print]
Minamino, T., M. Kinoshita, and K. Namba. (2019). Directional Switching Mechanism of the Bacterial Flagellar Motor. Comput Struct Biotechnol J 17: 1075-1081.
Minamino, T., N. Terahara, S. Kojima, and K. Namba. (2018). Autonomous control mechanism of stator assembly in the bacterial flagellar motor in response to changes in the environment. Mol. Microbiol. [Epub: Ahead of Print]
Moreno, E., C. Tovar-Palacio, P. de los Heros, B. Guzmán, N.A. Bobadilla, N. Vázquez, D. Riccardi, E. Poch, and G. Gamba. (2004). A single nucleotide polymorphism alters the activity of the renal Na+:Cl- cotransporter and reveals a role for transmembrane segment 4 in chloride and thiazide affinity. J. Biol. Chem. 279: 16553-16560.
Morimoto, Y.V. and T. Minamino. (2014). Structure and function of the bi-directional bacterial flagellar motor. Biomolecules 4: 217-234.
Morimoto, Y.V. and T. Minamino. (2021). Architecture and Assembly of the Bacterial Flagellar Motor Complex. Subcell Biochem 96: 297-321.
Morimoto, Y.V. and T. Minamino. (2023). Measurements of the Ion Channel Activity of the Transmembrane Stator Complex in the Bacterial Flagellar Motor. Methods Mol Biol 2646: 83-94.
Nakamura, S. and T. Minamino. (2019). Flagella-Driven Motility of Bacteria. Biomolecules 9:.
Nan, B., J. Chen, J.C. Neu, R.M. Berry, G. Oster, and D.R. Zusman. (2011). Myxobacteria gliding motility requires cytoskeleton rotation powered by proton motive force. Proc. Natl. Acad. Sci. USA 108: 2498-2503.
Nishihara, Y. and A. Kitao. (2015). Gate-controlled proton diffusion and protonation-induced ratchet motion in the stator of the bacterial flagellar motor. Proc. Natl. Acad. Sci. USA 112: 7737-7742.
Nishikino, T., H. Iwatsuki, T. Mino, S. Kojima, and M. Homma. (2019). Characterization of PomA periplasmic loop and sodium ion entering in stator complex of sodium-driven flagellar motor. J Biochem. [Epub: Ahead of Print]
Nishikino, T., Y. Sagara, H. Terashima, M. Homma, and S. Kojima. (2022). Hoop-like role of the cytosolic interface helix in Vibrio PomA, an ion-conducting membrane protein, in the bacterial flagellar motor. J Biochem 171: 443-450.
O'Neill, J., M. Xie, M. Hijnen, and A. Roujeinikova. (2011). Role of the MotB linker in the assembly and activation of the bacterial flagellar motor. Acta Crystallogr D Biol Crystallogr 67: 1009-1016.
O'Neill, J., M. Xie, M. Hijnen, and A. Roujeinikova. (2011). Role of the MotB linker in the assembly and activation of the bacterial flagellar motor. Acta Crystallogr D Biol Crystallogr 67: 1009-1016.
Okabe, M., T. Yakushi, and M. Homma. (2005). Interactions of MotX with MotY and with the PomA/PomB sodium ion channel complex of the Vibrio alginolyticus polar flagellum. J. Biol. Chem. 280: 25659-25664.
Onoue, Y., M. Iwaki, A. Shinobu, Y. Nishihara, H. Iwatsuki, H. Terashima, A. Kitao, H. Kandori, and M. Homma. (2019). Essential ion binding residues for Na flow in stator complex of the Vibrio flagellar motor. Sci Rep 9: 11216.
Qiu, G.W., W.J. Lou, C.Y. Sun, N. Yang, Z.K. Li, D.L. Li, S.S. Zang, F.X. Fu, D.A. Hutchins, H.B. Jiang, and B.S. Qiu. (2018). Outer Membrane Iron Uptake Pathways in the Model Cyanobacterium Synechocystis sp. Strain PCC 6803. Appl. Environ. Microbiol. 84:.
Rassam, P., K.R. Long, R. Kaminska, D.J. Williams, G. Papadakos, C.G. Baumann, and C. Kleanthous. (2018). Intermembrane crosstalk drives inner-membrane protein organization in Escherichia coli. Nat Commun 9: 1082.
Ridone, P., D.L. Winter, and M.A.B. Baker. (2023). Tuning the stator subunit of the flagellar motor with coiled-coil engineering. Protein. Sci. e4811. [Epub: Ahead of Print]
Sakai, T., T. Miyata, N. Terahara, K. Mori, Y. Inoue, Y.V. Morimoto, T. Kato, K. Namba, and T. Minamino. (2019). Novel Insights into Conformational Rearrangements of the Bacterial Flagellar Switch Complex. MBio 10:.
Santiveri, M., A. Roa-Eguiara, C. Kühne, N. Wadhwa, H. Hu, H.C. Berg, M. Erhardt, and N.M.I. Taylor. (2020). Structure and Function of Stator Units of the Bacterial Flagellar Motor. Cell. [Epub: Ahead of Print]
Suzuki, Y., Y.V. Morimoto, K. Oono, F. Hayashi, K. Oosawa, S. Kudo, and S. Nakamura. (2019). Effect of the MotA(M206I) Mutation on Torque Generation and Stator Assembly in the H-Driven Flagellar Motor. J. Bacteriol. 201:.
Takekawa, N., N. Terahara, T. Kato, M. Gohara, K. Mayanagi, A. Hijikata, Y. Onoue, S. Kojima, T. Shirai, K. Namba, and M. Homma. (2016). The tetrameric MotA complex as the core of the flagellar motor stator from hyperthermophilic bacterium. Sci Rep 6: 31526.
Terahara, N., K. Namba, and T. Minamino. (2020). Dynamic exchange of two types of stator units in flagellar motor in response to environmental changes. Comput Struct Biotechnol J 18: 2897-2907.
Wille T., Wagner C., Mittelstadt W., Blank K., Sommer E., Malengo G., Dohler D., Lange A., Sourjik V., Hensel M. and Gerlach RG. (2014). SiiA and SiiB are novel type I secretion system subunits controlling SPI4-mediated adhesion of Salmonella enterica. Cell Microbiol. 16(2):161-78.
Yakushi, T., S. Maki, and M. Homma. (2004). Interaction of PomB with the third transmembrane segment of PomA in the Na+-driven polar flagellum of Vibrio alginolyticus. J. Bacteriol. 186: 5281-5291.
Yonekura, K., S. Maki-Yonekura, and M. Homma. (2011). Structure of the flagellar motor protein complex PomAB: implications for the torque-generating conformation. J. Bacteriol. 193: 3863-3870.
Zhu S., Homma M. and Kojima S. (2012). Intragenic suppressor of a plug deletion nonmotility mutation in PotB, a chimeric stator protein of sodium-driven flagella. J Bacteriol. 194(24):6728-35.
Zinke, M., M. Lejeune, A. Mechaly, B. Bardiaux, I.G. Boneca, P. Delepelaire, and N. Izadi-Pruneyre. (2024). Ton motor conformational switch and peptidoglycan role in bacterial nutrient uptake. Nat Commun 15: 331.
The flagellar motor complexes of bacteria are driven either by the proton motive force (pmf) or the sodium motive force (smf). The motor in E. coli consists of MotA and MotB, which comprise the stator. MotA interacts with FliG, a cytoplasmic component of the rotor, via electrostatic interactions. The 3-dimensional structure of the C-terminal domain of FliG, which interacts with the motor, has been determined revealing a cluster of charged residues in a ridge that interact with MotA. Additionally, MotA contains a conserved C-terminal cluster of negatively charged residues, and MotB contains a conserved N-terminal cluster of positively charged residues. Hosking & Manson (2008) have provided evidence that these patches of charged residues provide the non-covalent link between the two components of the stator. The MotB linker plays a role in the assembly and activation of the flagellar motor (O'Neill et al., 2011).
Four proteins (PomA, PomB, MotX and MotY) have been implicated in Na+-dependent flagellar rotation in Vibrio alginolyticus PomA and PomB are homologous to MotA and MotB, respectively, and they form a PomA:PomB = 2:1 heterotrimeric complex. MotX and MotY have been sequenced from Vibrio species. MotX contains a single putative N-terminal transmembrane spanner (TMS) and a region that exhibits three tandem repeat sequences, each 36 amino acyl residues in length, with similarity to repeat sequences in two ORFs from E. coli (e.g., acc# gbU82598) and in an ORF from Helicobacter pylori (gbU86608). MotY possesses a single N-terminal TMS and contains a C-terminal region that exhibits sequence similarity with members of the OmpA-OmpF Porin (OOP) Family (TC #1.B.6) and peptidoglycan-associated lipoproteins. The functional relationship of PomAB to MotXY is not known, but PomAB has been reported to alone be the functional component of the torque-generating unit, and MotX and MotY are not specifically required for smf-coupled flagellar rotation. Purified PomA/PomB reconstituted into proteoliposomes catalyzed 22Na+ influx in response to a K+ diffusion potential showing that PomA/B comprise the Na+ channel.
PomA and PomB form the Na+ channel that functions as a stator complex to couple sodium-ion flux with torque generation. MotX and MotY are components of the T-ring, which is located beneath the P-ring of the polar flagellar basal body and is involved in incorporation of the PomA/PomB complex into the motor. Kojima et al. (2008) described the crystal structure of MotY at 2.9 A resolution. It has two domains: an N-terminal domain (MotY-N) and a C-terminal domain (MotY-C). MotY-N has a unique structure. MotY-C contains a putative peptidoglycan-binding motif that is similar to those of peptidoglycan-binding proteins, but this region is disordered in MotY. Motility assay of cells producing either of the MotY-N and MotY-C fragments and subsequent biochemical analyses indicate that MotY-N is essential for association of the stator units around the rotor, whereas MotY-C stabilizes the association by binding to the peptidoglycan layer.
Phylogenies of the Mot family proteins do not follow the phylogenies of the source organisms suggesting the presence in bacteria of isoforms. MotB of E. coli, which spans the cytoplasmic membrane once, possesses a C-terminal peptidoglycan-interaction domain and probably functions as part of the 'stator' by anchoring the flagellar complex to the cell wall. MotA, which exhibits 4 TMSs, probably comprises most of the ion-translocating 'channel' together with the membrane-embedded helix of MotB. The fully conserved aspartyl residue in the center of the MotB TMS may serve as a cation binding residue. Homologous pairs of MotA - MotB paralogues in a single bacterial species, for example, Bacillus subtilis, are known to exist, where one pair functions in motility while the other pair is of unknown function. The flux of H+ or Na+ through the stator drives rotation of the rotor which corresponds to the rotating part of the flagellum. MotA-B are homologous to (but distantly related to) ExbB-D (see below).
The Mot complex is anchored to the peptidoglycan (PG) layer by the peptidoglycan-binding (PGB) domain of MotB. Proton translocation is activated only when the stator is installed into the motor. Kojima et al. (2009) reported the crystal structure of a C-terminal periplasmic fragment of MotB (MotB(C)) that contains the PGB domain and includes the entire periplasmic region essential for motility. Structural and functional analyses indicated that the PGB domains must dimerize in order to form the proton-conducting channel. Drastic conformational changes in the N-terminal portion of MotB(C) appear to be required both for PG binding and the proton channel activation (Kojima et al., 2009).
The torque of bacterial flagellar motors is generated by interactions between the rotor and the stator, and is coupled to the influx of H+ or Na+ through the stator. A chimeric protein PotB, in which the N-terminal region of Vibrio alginolyticus PomB is fused to the C-terminal region of E. coli MotB, can function with PomA as a Na+-driven stator in E. coli. Zhu et al. (2012) constructed a deletion variant of PotB (Δ41-91; called PotBΔL), which lacks the periplasmic linker region including the segment that works as a 'plug' to inhibit premature ion influx. This variant did not confer motile ability, but a Na+-driven, spontaneous suppressor mutant has a point mutation (R109P) in the MotB/PomB specific α-helix that connects the transmembrane and peptidoglycan binding domains of PotBΔL in the region of MotB and did confer motility. Over-production of the PomA/PotBΔL(R109P) stator inhibited the growth of E. coli cells, suggesting that this stator has high Na+-conducting activity. Mutational analyses of Arg109 and nearby residues suggested that the structural alteration in this α-helix optimized the PotBΔL conformation and restored the proper arrangement of transmembrane helices to form a functional channel pore. Possibly, this α-helix plays a key role in assembly-coupled stator activation.
The bacterial flagellar motor consists of an approximately 50-nm rotor with up to 10 independent stators anchored to the cell wall. Lo et al. 2013 measured torque-speed relationships of single-stator motors under 25 different combinations of electrical and chemical potential. All 25 torque-speed curves had the same concave-down shape as fully energized wild-type motors, and each stator passes at least 37 +/- 2 ions per revolution. The motor mechanism has a 'powerstroke' in either ion binding or transit; ion transit is channel-like rather than carrier-like; and the rate-limiting step in the motor cycle is ion binding at low concentration, ion transit, or release at high concentration.
The flagellar ion channel complex consists of at least three structural parts: a cytoplasmic domain responsible for the interaction with the rotor, a transmembrane ion channel, and a peptidoglycan-binding (PGB) domain. A flexible linker connecting the ion channel and the PGB domain not only coordinates stator assembly with its ion channel activity but also controls the assembly of stator units to the motor in response to changes in the environment. When the ion channel complex encounters the rotor, the N-terminal portion of the PGB domain adopts a partially stretched conformation, allowing the PGB domain to reach and bind to the PG layer. The binding affinity of the PGB domain for the PG layer is affected by the force applied to its anchoring point and to the type of ionic energy source. Minamino et al. 2018 reviewed these aspects of the flagellum and presented a current (2018) understanding of autonomous control mechanism of stator assembly in the bacterial flagellar motor.
Three ~3 Å-resolution cryoEM reconstructions of the stator unit (MotAB) in different functional states have been published (Santiveri et al. 2020). The stator unit consists of a dimer of MotB surrounded by a pentamer of MotA [MotA5.MotB2]. Combining structural data with mutagenesis and functional studies, key residues involved in torque generation were determined, and a detailed mechanistic model for motor function and switching of rotational direction was presented (Santiveri et al. 2020).
The generalized transport reaction catalyzed by the MotAB H+ channel is:
That for the Na+-driven PomAB motor is: